EC 1.13.11.70: all-trans-10'-apo-beta-carotenal 13,14-cleaving dioxygenase

Reaction catalysed:
- all-trans-10'-apo-beta-carotenal + O2 = (2E,4E,6E)-4-methylocta-2,4,6-trienedial + 13-apo-beta-carotenone
Other names: carotenoid cleavage dioxygenase 8
Comments:
- The enzyme from the plant Arabidopsis thaliana also catalyzes EC 1.13.11.69, 10-fold faster.
- Formerly EC 1.14.99.n5.
Class: Oxidoreductases (EC 1.-.-.-) > Acting on single donors with incorporation of molecular oxygen (oxygenases). The oxygen incorporated need not be derived from O2 (EC 1.13.-.-) > With incorporation of two atoms of oxygen (EC 1.13.11.-)
Rhea reactions: all-trans-10'-apo-beta-carotenal + O2 = (2E,4E,6E)-4-methylocta-2,4,6-trienedial + 13-apo-beta-carotenone (RHEA:26401)
Cofactors recorded on its proteins: Fe(2+) (2)

Swiss-Prot proteins (2 in 2 organisms):
- Arabidopsis thaliana (Mouse-ear cress): CCD8 (Q8VY26)
- Oryza sativa subsp. japonica (Rice): CCD8B (Q8LIY8)
